Reaction: 3 Hydroxyphenylheptanoyl CoA (MNXM1091827) + NAD(+) (MNXM8) = 3 Oxophenylheptanoyl CoA (MNXM1091905) + NADH (MNXM10)
Not balanced or not checked.

The same reaction in each source database:
- BiGG: H+ + Nicotinamide adenine dinucleotide - reduced + 3 Oxophenylheptanoyl CoA = Nicotinamide adenine dinucleotide + 3 Hydroxyphenylheptanoyl CoA

Names: 3 hydroxyacyl CoA dehydrogenase 3 oxophenyheptanoyl CoA

Source identifiers: BiGG HACD15i
MetaNetX MNXR158008
